Compound: Morusinol
KEGG compound C17868
Also called: Oxyhydromorusin

[Properties]
- Formula: C25H26O7
- Exact mass: 438.1679
- Mol weight: 438.47

[Cross-references]
- CAS: 62949-93-3
- PubChem: 163311869
- KNApSAcK: C00004059
